Pathway: 1,6-anhydro-N-acetylmuramate degradation
Organism: Francisella tularensis subsp. tularensis (strain SCHU S4 / Schu 4)

Class: Amino-sugar metabolism

Member: N-acetylmuramic acid 6-phosphate etherase, gene murQ (FTT_1494c), UniProt Q5NEW3, EC 4.2.1.126
  N-acetyl-D-muramate 6-phosphate + H2O = N-acetyl-D-glucosamine 6-phosphate + (R)-lactate [RHEA:26410]
  Function: Specifically catalyzes the cleavage of the D-lactyl ether substituent of MurNAc 6-phosphate, producing GlcNAc 6-phosphate and D-lactate. Together with AnmK, is also required for the utilization of anhydro-N-acetylmuramic acid (anhMurNAc) either imported from the medium or derived from its own cell wall murein, and thus plays a role in cell wall recycling.
  Evidence for the pathway: by sequence model
